MIR96 (microRNA 96)
Signalling relations curated in SPIKE. Organism: Homo sapiens.

Downstream: MIR96 inhibits (-) ADCY6. activity assay [Xu 2007, PMID 17597072]
Downstream: MIR96 inhibits (-) MITF. activity assay [Xu 2007, PMID 17597072]
Downstream: MIR96 inhibits (-) FOXO1. Western blot [Myatt 2010, PMID 20028871]
Downstream: MIR96 inhibits (-) IRS1. Western blot [La Rocca 2009, PMID 19502786]
Downstream: MIR96 inhibits (-) AQP5. Luciferase activity assay [Mencia 2009, PMID 19363479]
Downstream: MIR96 inhibits (-) CELSR2. Luciferase activity assay [Mencia 2009, PMID 19363479]
Downstream: MIR96 inhibits (-) ODF2. Luciferase activity assay [Mencia 2009, PMID 19363479]
Downstream: MIR96 inhibits (-) RYK. Luciferase activity assay [Mencia 2009, PMID 19363479]
Downstream: MIR96 inhibits (-) MYRIP. Luciferase activity assay [Mencia 2009, PMID 19363479]
Downstream: MIR96 inhibits (-) HTR1B. activity assay [Jensen 2009, PMID 18283276]